Enzyme: PR:P39688
Species: Mus musculus
Database: iPTMnet
Note: the organism is that of the substrates

Substrates (phosphorylation sites) (1):
- Stk11 (serine/threonine kinase 11): Y261 (PRO); Y365 (PRO); PMID 18854309, 20142099
